Pafah1b3: innate immunity interactions
Curated in InnateDB. Organism: Mus musculus.

- Complex of 291 interactors (physical association; G3bp1 rna, Mug1 rna, Sepsecs rna, Kif24 rna, Rtn3 rna, Tmem210 rna, Bpifb5 rna, Bcas1 rna, Mamld1 rna, 4933411K16Rik rna, Mfge8 rna, Tead3 rna, Cope rna, P4htm rna, Dnttip1 rna, Rab11fip2 rna, Dnajc10 rna, Src rna, Fbxo28 rna, Fstl4 rna, Mrpl15 rna, Zc3h10 rna, Mob3b rna, Mt4 rna, Bdkrb1 rna, Hmox1 rna, 6030452D12Rik rna, Ubr3 rna, Ikbke rna, Ctnna1 rna, Dcaf7 rna, Kndc1 rna, Camk1g rna, Dcaf5 rna, Hira rna, Ranbp2 rna, Kpnb1 rna, Mink1 rna, BC025446 rna, 1700019G17Rik rna, Ddx17 rna, Taar9 rna, Pgf rna, Mapk8ip2 rna, Rps2 rna, Slc25a4 rna, Chid1 rna, Slc25a1 rna, Pycrl rna, Tmprss3 rna, Gm6460 rna, Draxin rna, Tnxb rna, Fus rna, Rangap1 rna, Stk17b rna, Gtpbp6 rna, Fgfr4 rna, Miox rna, 2310061C15Rik rna, Tnrc6c rna, Nlrc5 rna, Epn1 rna, Dlst rna, Neu1 rna, Asb13 rna, Rere rna, Luc7l2 rna, Srsf1 rna, Ccnc rna, Ebf4 rna, Chd4 rna, Mknk2 rna, Hadh rna, Scarf2 rna, 2310036O22Rik rna, Acsf2 rna, Cxcr4 rna, Ddi2 rna, Mtch2 rna, Zfp692 rna, Ifngr2 rna, March6 rna, Rundc3a rna, Snhg3 rna, Kpna2 rna, Sox15 rna, BC005537 rna, Hdac10 rna, Pcsk7 rna, Npm3 rna, Pfkl rna, Gabarap rna, Serpina10 rna, Ddx51 rna, Sdk2 rna, Csnk1g2 rna, Pi4ka rna, Rnf115 rna, Sumo3 rna, Gnpat rna, Masp2 rna, Tbrg4 rna, Vamp2 rna, Sdf2l1 rna, Alg9 rna, Cth rna, Parvg rna, Tssk5 rna, Sh3rf1 rna, Zranb2 rna, Sec24c rna, Recql5 rna, Psmd6 rna, Parl rna, Rsl24d1 rna, Rnf5 rna, Mdn1 rna, Rab4b rna, Rexo1 rna, Thumpd3 rna, Atp13a2 rna, Pou2af1 rna, Timm23 rna, Chd3 rna, Tmbim6 rna, Ifrd2 rna, Srsf5 rna, Gnas rna, Smg5 rna, Hnrnpab rna, Mal rna, Pex19 rna, Srpr rna, Rnf4 rna, Olfr1163 rna, Traf2 rna, Bap1 rna, Aspa rna, Shisa5 rna, Acaca rna, Ddx50 rna, Olfr684 rna, Rbx1 rna, Coq6 rna, Dtnb rna, Eif4g1 rna, Morc2a rna, Opn5 rna, Anapc2 rna, Lrrc33 rna, Rabggtb rna, Pdia6 rna, Tcf3 rna, Glt8d1 rna, Wdr61 rna, Inhbb rna, Adnp2 rna, Ilf3 rna, Ubp1 rna, Ranbp3 rna, R3hdm1 rna, Mcm7 rna, Xrn2 rna, Hiat1 rna, Mcm4 rna, Pa2g4 rna, P2rx4 rna, Dand5 rna, Slc29a1 rna, Elovl1 rna, Ccna2 rna, Rbm38 rna, Dtymk rna, Appbp2 rna, ORF61 rna, Mef2d rna, Mkrn1 rna, Tkt rna, Ddx49 rna, Dgkz rna, Amy1 rna, Nat10 rna, Ankzf1 rna, Cabin1 rna, Ptp4a2 rna, Lactb2 rna, Pml rna, Imp3 rna, Polr2d rna, Bst2 rna, Emd rna, 2010204K13Rik rna, D4Wsu53e rna, Lrrc71 rna, Rcl1 rna, Arhgap23 rna, Ahcy rna, Bhlhe40 rna, Cyb5r1 rna, Bag3 rna, Ivns1abp rna, Lphn1 rna, Ak2 rna, Spcs3 rna, Tug1 rna, Nedd8 rna, B4galt1 rna, Pitpnm2 rna, 2410001C21Rik rna, Actc1 rna, Rasal1 rna, Rnf123 rna, TDPOZ1 rna, 1300001I01Rik rna, Xrcc6bp1 rna, Rer1 rna, Cyb5b rna, Pcnp rna, Stmn1 rna, Nup62 rna, Gna11 rna, Ncapd2 rna, Dpp7 rna, Vipas39 rna, Arfgap1 rna, Cd72 rna, Mll2 rna, Klhdc2 rna, Mll3 rna, Rmnd1 rna, 2810008D09Rik rna, Wdr77 rna, Slc35c2 rna, Tlk2 rna, Pdcd6 rna, Irf3 rna, Rgl2 rna, Rrnad1 rna, Clk1 rna, BC005624 rna, Zcchc17 rna, Fermt3 rna, Dync1li1 rna, Ing4 rna, Ace rna, Mettl22 rna, Tef rna, Dnaja3 rna, Pafah1b3 rna, Pdcd11 rna, Atp2a1 rna, Sall1 rna, Ctsa rna, Atg4d rna, Rbm6 rna, Slc25a12 rna, Psmb7 rna, Dctn2 rna, Ino80 rna, Chtop rna, Fbxl3 rna, Bmi1 rna, Csnk1d rna, Arl1 rna, Clcn4-2 rna, Tuba3a rna, Oxct1 rna, Trim25 rna, Tbc1d23 rna, Pnp rna, Mbtd1 rna, Trim11 rna, Akt3 rna, Kif1c rna, Prpsap1 rna, Smap2 rna, Larp1 rna, Olfr456 rna, Supt4h1 rna, Spata2 rna, Uhrf1bp1l rna, Sae1 rna). rna immunoprecipitation, B cell, spleen, PMID 23553835